Toll Like Receptor 9 (TLR9) Cascade

Organism: Homo sapiens
Source: Reactome R-HSA-168138; GO: toll-like receptor 9 signaling pathway (GO:0034162)

Part of: Toll-like Receptor Cascades
Contains the pathways:
- MyD88 dependent cascade initiated on endosome
- SLC15A4:TASL-dependent IRF5 activation

CpG DNA is an unusual Pathogen-Associated Molecular Pattern (PAMP). Cytosine methylation exists in mammalian but not bacterial cells, and most (but not all) CpG in the mammalian genome is methylated. Therefore, unmethylated CpG DNA may signal the presence of microbial infection. Evidence of CpG recognition by TLR9 was demonstrated both in human and mouse, and this type of signaling requires its internalization into late endosomal/lysosomal compartments. TLR9 has been reported to be able to discern different types of CpG motifs, and therefore that it presumably recognizes CpG DNA directly. It appears that over evolutionary periods, TLR9 molecules expressed by different species have diverged. This has led to differences in the precise sequence motif (CpG dinucleotide plus flanking regions) that optimally stimulate the innate immune system of different animals.
References, PMID: 11470918, 11564765, 7700380, 14751759, 9799232, 11130078

Steps, following the curated links (steps without a link are placed after those that make their inputs):

Step 1. C-ter TLR9 dimer binds HCQ
Toll-like receptor 9 (TLR9) is a key component of innate and adaptive immunity. It controls the host immune response against pathogens by stimulating dendritic cells and macrophages to secrete interferon alpha and other proinflammatory and regulatory cytokines (Lenert 2010). Hydroxychloroquine (HCQ) binds and antagonises TLR9 (Lamphier et al. 2014), and thus inhibits interferon alpha production. HCQ is used clinically to treat systemic lupus erythromatosis and other autoimmune disorders (Costedoat Chalumeau et al. 2014).
HCQ’s immunomodulatory properties may be useful for treatment of patients with COVID-19 (Sinha & Balayla 2020, Colson et al. 2020).
Inputs: C-ter-TLR9 dimer [endosome membrane] + HCQ [cytosol]
Outputs: C-ter TLR9 dimer:HCQ [endosome membrane]
Where:
  C-ter-TLR9 dimer = complex of 2 TLR9(?-1032)
  HCQ = hydroxychloroquine [Guide to Pharmacology:7198]
  C-ter TLR9 dimer:HCQ = complex of C-ter-TLR9 dimer, HCQ
References, PMID: 24855048, 32295814, 24342772, 20490286, 32145363

Step 2. Engulfed CpG DNA binds to endosomal C-ter TLR9
Synthetic oligodeoxynucleotides (ODN) expressing non-methylated CpG motifs patterned after those present in bacterial DNA have characteristic immunomodulatory effects. CpG DNA is recognized as a pathogen-associated molecular pattern by TLR9, and triggers a rapid innate immune response.
Inputs: C-ter-TLR9 dimer + Unmethylated CpG DNA
Outputs: C-ter TLR9 dimer:unmethylated CpG DNA
Location: endosome membrane
Activators (+): EEA1:EEA1
Inhibitors (-): C-ter TLR9 dimer:HCQ
Where:
  C-ter TLR9 dimer:unmethylated CpG DNA = complex of C-ter-TLR9 dimer, Unmethylated CpG DNA
  EEA1:EEA1 = complex of 2 EEA1
References, PMID: 15207506, 21604257
Follows, from another pathway: TLR processing at low pH (in Trafficking and processing of endosomal TLR)
Followed by: step 3
Leads on, in another pathway, to: MyD88 interacts with the activated TLR receptor 7, 8 or 9 (in MyD88 dependent cascade initiated on endosome)

Step 3. Rab5-mediated recruitment of class III PI3K to TLR9
TLR9 signaling has the uncommon property of triggering PI3K-mediated cascades via Rab5.
Inputs: PI3K class III [cytosol] + C-ter TLR9 dimer:unmethylated CpG DNA [endosome membrane]
Outputs: activated TLR9:PI3K class III [cytosol]
Activators (+): ZFYVE20 (RBSN) [endosome membrane]
Where:
  PI3K class III = complex of PIK3C3, PIK3R4
  activated TLR9:PI3K class III = complex of PI3K class III, fl-TLR9:unmethylated CpG DNA
  fl-TLR9:unmethylated CpG DNA = complex of Unmethylated CpG DNA, 2 TLR9
References, PMID: 14751759, 17878374
Leads on, in another pathway, to: PI3K-containing complexes phosphorylate PIP2 to PIP3 (in PI3K Cascade)

Step 4. Engulfed CpG DNA binds to endosomal full-length TLR9
Both the full-length receptor and cleaved fragment corresponding to the C-terminal part of TLR9 were capable to bind ligand, however only processed form (TLR9 C-ter, aa 471-1032) was shown to bind MyD88 and induce signaling in different mouse cells (Ewald SE et al 2008,).
Inputs: Unmethylated CpG DNA + 2 TLR9
Outputs: fl-TLR9:unmethylated CpG DNA
Location: endosome membrane
References, PMID: 15207506, 21604257, 18820679
Follows, from another pathway: TLR9 processing at neutral pH (in Trafficking and processing of endosomal TLR)

Step 5. Engulfed CpG DNA binds to endosomal N-ter TLR9 dimer
TLR9 traffics to an endosomal vesicle where it is processed by cathepsin S at neural pH to generate an N-terminal product (TLR9 N-ter, aa 1-723). The N-terminal fragment of TLR9 also binds ligand, but in contrast to the C-terminal fragment it inhibits TLR9 signaling. Thus, a proper balance between the two proteolytic events probably regulates TLR9-mediated host responses. (Chockalingam A et al 2011).
Inputs: N-ter TLR9 dimer + Unmethylated CpG DNA
Outputs: N-ter TLR9 dimer:unmethylated CpG DNA
Location: endosome membrane
Activators (+): EEA1:EEA1
Where:
  N-ter TLR9 dimer = complex of 2 TLR9(1-?)
  N-ter TLR9 dimer:unmethylated CpG DNA = complex of N-ter TLR9 dimer, Unmethylated CpG DNA
References, PMID: 15207506, 21604257
Follows, from another pathway: TLR9 processing at neutral pH (in Trafficking and processing of endosomal TLR)

Members (sub-pathways included) (109): AGER, ALPK1, APP, ATF1, ATF2, BTRC, CASP8, CD14, CHUK, CREB1, CUL1, DUSP3, DUSP4, DUSP6, DUSP7, ECSIT, EEA1, ELK1, FBXW11, FOS, HMGB1, IKBIP, IKBKB, IKBKG, IRAK1, IRAK2, IRAK4, IRF5, IRF7, JUN, LRRC14, LY96, MAP2K1, MAP2K3, MAP2K4, MAP2K6, MAP2K7, MAP3K1, MAP3K7, MAP3K8, MAPK1, MAPK10, MAPK11, MAPK14, MAPK3, MAPK7, MAPK8, MAPK9, MAPKAPK2, MAPKAPK3, MEF2A, MEF2C, MYD88, N4BP1, NFKB1, NFKB2, NFKBIA, NFKBIB, NKIRAS1, NKIRAS2, NLRC5, NLRX1, NOD1, NOD2, PELI1, PELI2, PELI3, PIK3C3, PIK3R4, PPP2CA, PPP2CB, PPP2R1A, PPP2R1B, PPP2R5D, RBSN, RELA, RIPK2, RPS27A, RPS6KA1, RPS6KA2, RPS6KA3, RPS6KA5, S100A12, S100B, SAA1, SKP1, SLC15A4, TAB1, TAB2, TAB3, TASL, TICAM1, TICAM2, TIFA, TLR4, TLR7, TLR9, TNIP2, TP53, TRAF2, TRAF6, UBA52, UBB, UBC, UBE2N, UBE2V1, USP14, USP18, VRK3
Severe acute respiratory syndrome coronavirus 2 genes: N